Protein complexes predicted from mass spectrometry experiments, hu.MAP 3.0, confidence level 6 of 6 (1 is the highest)
Organism: Homo sapiens

Complex 14164.1: PDXK, GNRHR, GIPC2
Complex 14165.1: PCDH19, GPR137, IPPK, GPR108
Complex 14166.1: ARHGEF16, DPP8, ISYNA1
Complex 14167.1: GALC, OTUD6B
Complex 14168.1: DPH3, DPH2, SERGEF
Complex 14169.1: PSME3, MRPL36, TP53TG5
Complex 14170.1: NPIPB7, S1PR2
Complex 14171.1: IFI30, DAPK1, PLB1, UBE3B, Q8WTQ1, DEPDC1B, CARD14
Complex 14172.1: STARD3, KCNMB2
Complex 14173.1: MORN4, MYO3A, NYAP2
Complex 14174.1: WRN, VASH2, NEIL1
Complex 14175.1: CAV3, REEP3, SARM1, REEP2, REEP1
Complex 14176.1: GH2, NPPB, NUDT6, LRRC36, GLRX5, THNSL1, ISCA1
Complex 14177.1: MYL4, KHK, RAB3GAP1, OSBPL11, RAB3GAP2
Complex 14178.1: HSPA9, LONRF1, ISCU, KIF15
Complex 14179.1: CBX4, KCTD2, ZNF672, CDC42BPA, TTLL7, KCTD17, FAM89A, NLRP1, THAP9, ZNF358, KCTD5, KCND2, POLK, NARF, ZMYND8
Complex 14180.1: MBD4, PTPN13, CCT8L2
Complex 14181.1: OSM, IL6ST, FOXE3, C5orf22, PARM1
Complex 14182.1: OR10H3, CPB1, EIF5A, DOHH, EIF5A2
Complex 14183.1: TNNI3, CD33, TNNC1, C22orf39, MYO3A, ATP23
Complex 14185.1: HSP90AA1, CTDSPL2, CDC37L1, UNC45B, C1orf174, PDIK1L, STK35, EGLN3
Complex 14186.1: PCDHGA12, PCDHB14, PCDHGA9, PCDHGA8, PCDHGA4, PCDHGA3, PCDHGA10, PCDHA9
Complex 14187.1: KLRC4, KLRC2, TMEM62, MPV17L2, LHFPL2, KIAA1586
Complex 14188.1: PRDX3, PRDX2, PRDX1, KRTAP13-2
Complex 14189.1: ODAM, ALDH1A1, UGP2, FNDC5, SLK
Complex 14190.1: C19orf38, ALKBH7, DNAJC5, PLAAT1
Complex 14191.1: ACOT8, CELF2
Complex 14192.1: GSPT1, GSPT2
Complex 14193.1: ACOT7, PGA4, KITLG, MARCKS, TRIP10, YRDC, TIGAR, NTNG1
Complex 14194.1: NUDT14, HSPA14, TST, DNAJC2
Complex 14195.1: WDFY1, TMEM123
Complex 14196.1: KRT13, DCD, KRT17
Complex 14197.1: POLE2, POLE, DRAP1, POLE4, POLE3
Complex 14198.1: RBP1, SLC4A5
Complex 14199.1: MTPN, KHSRP, FUBP1, RCC2
Complex 14200.1: L1TD1, CHAC1
Complex 14201.1: GIGYF1, DDX6, LSM12, ATXN2L, TRIM11, DMRTB1, ATXN2, MCRIP2
Complex 14202.1: CTDSPL2, CDC37L1, C1orf174, PDIK1L, STK35, EGLN3
Complex 14203.1: IRS4, ACVR2B, MYO3B, RAB26
Complex 14204.1: RARRES1, GABPA, GABPB1, GABPB2
